Reaction: 2-oxoglutarate (MNXM1368744) + gibberellin A12 (MNXM496901) + O2 (MNXM735438) = CO2 (MNXM13) + succinate (MNXM25) + gibberellin A14 (MNXM3604)
Mass and charge balanced.
Compounds:
- 2-oxoglutarate (MNXM1368744; chebi:16810), C5H4O5, charge -2, SMILES O=C([O-])CCC(=O)C(=O)[O-]
- gibberellin A12 (MNXM496901; chebi:58627), C20H26O4, charge -2, SMILES C=C1C[C@]23C[C@H]1CC[C@H]2[C@]1(C)CCC[C@@](C)(C(=O)[O-])[C@H]1[C@@H]3C(=O)[O-]
- O2 (MNXM735438; chebi:15379), O2, charge 0, SMILES O=O
- CO2 (MNXM13; chebi:16526), CO2, charge 0, SMILES O=C=O
- succinate (MNXM25; chebi:30031), C4H4O4, charge -2, SMILES O=C([O-])CCC(=O)[O-]
- gibberellin A14 (MNXM3604; chebi:143961), C20H26O5, charge -2, SMILES C=C1C[C@]23C[C@H]1CC[C@H]2[C@]1(C)CC[C@H](O)[C@@](C)(C(=O)[O-])[C@H]1[C@@H]3C(=O)[O-]

The same reaction in each source database:
- MetaCyc: gibberellin A12 + 2-oxoglutarate + dioxygen => gibberellin A14 + succinate + CO2
- ModelSEED: O2 + 2-Oxoglutarate + Gibberellin A12 = CO2 + Succinate + Gibberellin A14

Names: RXN-6544.c
EC numbers: 1.14.11; 1.14.11.-
Source identifiers: MetaCyc RXN-6544, ModelSEED rxn24171
MetaNetX MNXR121859
